Esr2 (estrogen receptor 2 (beta))
Mus musculus, PhosphoSitePlus regulatory sites

Protein type: DNA-binding; Nuclear receptor
UniProt: O08537

Modified sites with a known effect (7):
- S61 phosphorylation: MNYSVPSsTGNLEGG | domain ERbeta_N | function: protein degradation; protein stabilization; protein conformation | process: transcription, altered | note: phosphorylation results in accelerated degradation, while O-Glycosylation would be predicted to result in stabilization, both localized in nucleus | PMID 11150304; 16984883
- S61 O-GlcNAc: MNYSVPSsTGNLEGG | domain ERbeta_N | function: protein degradation; protein stabilization; protein conformation | process: transcription, altered | note: phosphorylation results in accelerated degradation, while O-Glycosylation would be predicted to result in stabilization, both localized in nucleus | PMID 11150304; 16984883
- S75 phosphorylation: GPVRQTAsPNVLWPT | domain ERbeta_N | function: protein degradation; molecular association, regulation; ubiquitination; intracellular localization | process: transcription, inhibited | protein binding: UBE3A (induced) | PMID 17962381
- S87 phosphorylation: WPTSGHLsPLATHCQ | domain ERbeta_N | function: protein degradation; molecular association, regulation; ubiquitination; intracellular localization | process: transcription, inhibited | protein binding: UBE3A (induced); SRC-1 (induced) | PMID 10230404; 17962381
- S105 phosphorylation: LYAEPQKsPWCEARS | domain ERbeta_N | function: molecular association, regulation | process: transcription, altered | protein binding: SRC-1 (induced) | PMID 10230404; 9058381
- S236 phosphorylation: VRRQRSAsEQVHCLN | function: protein degradation; molecular association, regulation; intracellular localization | protein binding: MDM2 (induced) | PMID 17166829; 22349818
- Y488 phosphorylation: CKNVVPVyDLLLEML | process: transcription, induced | PMID 9500442
